A human disease entry

## Genes
* PPP3CA (protein phosphatase 3 catalytic subunit alpha)

## Pathways
* Calcium signaling pathway (hsa04020)

## Networks
* Calcium signaling (nt06528)

The disease described above: Arthrogryposis, cleft palate, craniosynostosis, and impaired intellectual development
KEGG disease H02641
Category: Congenital malformation

Arthrogryposis, cleft palate, craniosynostosis, and impaired intellectual development (ACCIID) is a condition characterized by multiple congenital abnormalities, which have been associated with mutations in the PPP3CA gene. This gene encodes the alpha isoform of the calcineurin catalytic subunit and mutations are associated with the auto-inhibitory (AI) domain.

## Classification
* Human diseases in ICD-11 classification > 20 Developmental anomalies > Multiple developmental anomalies or syndromes > LD2F  Syndromes with multiple structural anomalies, without predominant body system involvement
* Pathway-based classification of diseases > Signal transduction > nt06528  Calcium signaling

## Cross-references
* ICD-11: LD2F.1Y
* MeSH: D000015
* OMIM: 618265

## References
* Mizuguchi T et al. Loss-of-function and gain-of-function mutations in PPP3CA cause two distinct disorders. Hum Mol Genet 27:1421-1433 (2018) doi:10.1093/hmg/ddy052
